Caption: CJAN1179 auxin production via a tryptophan-depended (TD) mechanism is much higher than by tryptophan-independent (TI) mechanism concluded by current work and displayed in straight line. As described for other fungi, it might be that auxin production by the plant is stimulated by fungal volatiles. This putative fungus–plant interaction signalling is displayed in dotted lines and has been proposed for future work. CJAN1179 might produce certain volatiles such as ethylene, jasmonate and sesquiterpenes (SQTs) that activate plant auxin biosynthesis genes. Both auxin production mechanisms are likely involved in enhancing lateral root and root hair formation in A. thaliana. Model adopted and modified from Felten et al. ()
Paper: A new endophytic fungus CJAN1179 isolated from the Cholistan desert promotes lateral root growth in Arabidopsis and produces IAA through tryptophan-dependent pathway. Adeela Naureen, et al. Arch Microbiol. 2022;204(3):181. PMC8854254, F6
Pathway figure: New endophytic fungus CJAN1179 isolated from the Cholistan desert promotes lateral root growth in Arabidopsis and produces IAA through tryptophan-dependent pathway
